Organism: Homo sapiens
Source: CORUM
Purification: coimmunoprecipitation
Reference: PMID 15664198

Subunits (6):
- ASF1A (anti-silencing function 1A histone chaperone): Histone chaperone ASF1A
- ASF1B (anti-silencing function 1B histone chaperone): Histone chaperone ASF1B
- CHAF1A (chromatin assembly factor 1 subunit A): Chromatin assembly factor 1 subunit A
- CHAF1B (chromatin assembly factor 1 subunit B): Chromatin assembly factor 1 subunit B
- H3C1 (H3 clustered histone 1): Histone H3.1
- HIRA (histone cell cycle regulator): Protein HIRA

Complex: ASF1-interacting protein complex
Asf1 provides the cells with a buffering system for histone excess generated in response to stalled replication and explains how mammalian cells maintain a critical "active" histone pool available for deposition during recovery from replication stresses.
Functions: DNA replication; DNA topological change; chromosome organization
